MNXR120235: trans-2-decenoyl-[acyl-carrier-protein] isomerase

Reaction: a (3Z)-dodec-3-enoyl-[acp] (MNXM147905) = O-(S-2E-dodecenoylpantetheine-4'-phosphoryl)-L-serine residue (MNXM728709)
Mass and charge balanced.
Compounds:
- a (3Z)-dodec-3-enoyl-[acp] (MNXM147905; metacycM:3Z-dodec-3-enoyl-ACPs), C26H45N3O9PS*2, charge -1, SMILES [*]N[C@@H](COP(=O)([O-])OCC(C)(C)[C@@H](O)C(=O)NCCC(=O)NCCSC(=O)C/C=C\CCCCCCCC)C([*])=O
- O-(S-2E-dodecenoylpantetheine-4'-phosphoryl)-L-serine residue (MNXM728709; chebi:78472), C26H45N3O9PS*2, charge -1, SMILES [*]N[C@@H](COP(=O)([O-])OCC(C)(C)[C@@H](O)C(=O)NCCC(=O)NCCSC(=O)/C=C/CCCCCCCCC)C([*])=O
EC numbers: 5.3.3.14 (trans-2-decenoyl-[acyl-carrier-protein] isomerase)

The same reaction in each source database:
- MetaCyc RXN-16614: a (2E)-dodec-2-enoyl-[acp] => a (3Z)-dodec-3-enoyl-[acp]
